Elavl4: innate immunity interactions
Curated in InnateDB. Organism: Mus musculus.

- Complex of 3 interactors (physical association). coimmunoprecipitation, epithelial cell, teratocarcinoma cell line, PMID 15086518
- Elavl4 interacts with Actb (physical association; Actb rna). coimmunoprecipitation, epithelial cell, teratocarcinoma cell line, PMID 15086518
- Elavl4 interacts with Mapt (physical association; Mapt rna). coimmunoprecipitation, epithelial cell, teratocarcinoma cell line, PMID 15086518